Causal activity model. Organism: Mus musculus.

1. activity of Ifi44 [mutant phenotype: PMID 32611756]
   is causally upstream of or within cellular response to virus [mutant phenotype: PMID 32611756]

2. activity of Ifi44l [mutant phenotype: PMID 32611756]
   is causally upstream of or within cellular response to virus [mutant phenotype: PMID 32611756]
Other statements:
- Ifi44
- Ifi44l
- cellular response to virus
- molecular_function

Gene products: Ifi44, Ifi44l

Model: Ifi44, Ifi44l mouse PMID:32611756